KLF2: innate immunity interactions
Curated in InnateDB. Organism: Homo sapiens.

KLF2 interacts with EGR1 (physical association; KLF2 dna). chromatin immunoprecipitation assay, lymphocyte, chronic myeloid leukemia cell line, PMID 20690147